HOXD1 (Homo sapiens): relations recorded in Comparative Toxicogenomics Database
Gene-to-gene relations here were derived automatically, often by joining two papers through a shared chemical. They need not mean that one gene acts on the other.

HOXD1 is affected by 2,3,7,8-tetrachlorodibenzodioxine [PMID 20106945, 21632981]; 3,3',5,5'-tetrabromobisphenol A [PMID 33476716]; 5-fluorouracil [PMID 24737281]; Arsenic [PMID 25304211]; CGP 52608 [PMID 28238834]; Copper [PMID 24690739]; FR900359 [PMID 37730182]; Resveratrol [PMID 23557933]; aflatoxin B1 [PMID 27153756]; aldehyde [PMID 25014914]; all-trans-retinoic acid [PMID 19897914, 21934132, 23724009, 28689802]; ampicillin [PMID 21632981]; arsenite(3-) [PMID 23974009]; azathioprine [PMID 22623647]; benzo[a]pyrene [PMID 21632981, 26238291, 27901495]; benzo[a]pyrene diol epoxide I [PMID 26238291]; bisphenol A [PMID 30903817]; butanal [PMID 26079696]; copper(II) sulfate [PMID 19549813]; cyclosporin A [PMID 20106945, 21632981, 25562108]; dicrotophos [PMID 28302478]; disulfiram [PMID 24690739]; entinostat [PMID 27188386]; ethanol [PMID 28986285]; hydrogen peroxide [PMID 23410634].
HOXD1 is affected by indometacin [PMID 24737281]; iron dichloride [PMID 35984750]; leflunomide [PMID 28988120]; melphalan [PMID 22363485]; menadione [PMID 23410634]; methylmercury chloride [PMID 28001369]; nickel atom [PMID 14575637]; pentanal [PMID 26079696]; propanal [PMID 26079696]; quercetin [PMID 21632981]; resorcinol [PMID 22623647]; silicon dioxide [PMID 23806026, 25895662]; tert-butyl hydroperoxide [PMID 23410634]; titanium dioxide [PMID 34973136]; trichostatin A [PMID 14575637]; tunicamycin [PMID 29453283]; valproic acid [PMID 25979313]; zinc sulfate [PMID 12756304].
HOXD1 is in a complex with RORA.